Organism: Sulfurisphaera tokodaii (strain DSM 16993 / JCM 10545 / NBRC 100140 / 7) (Sulfolobus tokodaii)

Sub-pathway: L-seryl-tRNA(Sec) from L-serine and tRNA(Sec)
Step 1 of 1: Serine--tRNA ligase, gene serS (STK_14690), UniProt Q970Y4, EC 6.1.1.11
  tRNA(Ser) + L-serine + ATP = L-seryl-tRNA(Ser) + AMP + diphosphate + H(+) [RHEA:12292]
  tRNA(Sec) + L-serine + ATP = L-seryl-tRNA(Sec) + AMP + diphosphate + H(+) [RHEA:42580]
  Location: Cytoplasm
  Function: Catalyzes the attachment of serine to tRNA(Ser). Is also able to aminoacylate tRNA(Sec) with serine, to form the misacylated tRNA L-seryl-tRNA(Sec), which will be further converted into selenocysteinyl-tRNA(Sec).
  Evidence for the pathway: by sequence model

Pathway: selenocysteinyl-tRNA(Sec) biosynthesis (aminoacyl-trna biosynthesis) in Sulfurisphaera tokodaii (strain DSM 16993 / JCM 10545 / NBRC 100140 / 7) (Sulfolobus tokodaii).
